Reaction: L-Ornithine <-> L-Ornithine (SABIO-RK)

Arabidopsis thaliana: enzyme, BAC1 (Q84UC7). Source: Identification of a mitochondrial transporter for basic amino acids in Arabidopsis thaliana by functional reconstitution into liposomes and complementation in yeast (PMID 12631327).
  L-Ornithine => L-Ornithine; rate law Michaelis-Menten; recombinant; pH 6.5, 25 °C; Km(L-Ornithine) 0.00217 ± 0.00044 M
Homo sapiens: enzyme, SLC25A15 (Q9Y619), SLC25A2 (Q9BXI2). Source: Biochemical analysis of decreased ornithine transport activity in the liver mitochondria from patients with hyperornithinemia, hyperammonemia and homocitrullinuria (PMID 3334877).
  L-Ornithine => L-Ornithine; tissue liver
Rattus norvegicus: enzyme. Source: In rat alveolar macrophages lipopolysaccharides exert divergent effects on the transport of the cationic amino acids L-arginine and L-ornithine (PMID 10882037).
  L-Ornithine => L-Ornithine; tissue alveolar macrophage; rate law Michaelis-Menten; pH 7.4, 37 °C; concentration(L-Ornithine) 0 to 0.003 M, Vmax 7.478e-08 mol s^-1 g^-1, Km(L-Ornithine) 0.00105 M
  L-Ornithine => L-Ornithine; tissue alveolar macrophage; rate law Michaelis-Menten; pH 7.4, 37 °C; Vmax 3.3e-09 mol s^-1 g^-1, concentration(Lipopolysaccharide) 0.001 mg/ml, concentration(L-Ornithine) 0 to 0.003 M, Km(L-Ornithine) 3.8e-05 M
  L-Ornithine => L-Ornithine; tissue alveolar macrophage; rate law Michaelis-Menten; pH 7.4, 37 °C; Km(L-Ornithine) 0.001392 M, concentration(L-Ornithine) 0 to 0.003 M, concentration(Lipopolysaccharide) 0.001 mg/ml, Vmax 7.405e-08 mol s^-1 g^-1
Rattus norvegicus:
  L-Ornithine => L-Ornithine; rate law Michaelis-Menten; pH 7.4, 37 °C; Km(L-Ornithine) 3.9e-05 M, Vmax 4.8e-09 mol s^-1 g^-1, concentration(L-Ornithine) 0 to 0.003 M